Regulon: CueR regulon
Organism: Burkholderia phymatum STM815
Source: RegPrecise 3
Regulator type: Transcription factor
Regulation mode: activator (repressor)
Size: 2 genes in 2 operons
Method: comparative genomics reconstruction; positions are relative to the first gene's start codon
Biological process: Copper resistance
Effector: Copper ion, (Cu+)
Regulator family: MerR
Regulator locus tag: Bphy_1967
Regulog: CueR - Burkholderia

Regulated operons:
- copZ. Site: ACCTTCCCACTGTGGGAAGGT at -89 (score 6.2). Genes: copZ (Bphy_1968): Copper chaperone.
- cueR. Site: ACCTTCCCACAGTGGGAAGGT at -64 (score 6.2). Genes: cueR (Bphy_1967): Copper-responsive transcriptional regulator, MerR family.
